Pathway figure: Phosphodiesterases (PDEs) in the pituitary gland: After stimulation of somatotroph cells via GHRH, the G protein coupled receptor is activated, which causes a conformational change of the receptor
Paper: Phosphodiesterases and cAMP Pathway in Pituitary Diseases. Mariana Ferreira Bizzi, et al. Front Endocrinol (Lausanne). 2019;10:141. PMC6433792, F1
Candidate Homo sapiens genes, from OCR of the figure and alias matching: GHRH, PDE4D, PDE4A, AIP

Caption: The role of phosphodiesterases (PDEs) in the pituitary gland: After stimulation of somatotroph cells via GHRH, the G protein coupled receptor is activated, which causes a conformational change of the receptor. The Gsα subunit detaches from the complex, and binds to adenylyl cyclase, which catalyzes the conversion of ATP to cAMP. Elevation of intracellular cAMP leads to dissociation of the catalytic subunit and the regulatory subunit of protein kinase A (PKA). Activation of protein kinase A can then phosphorylate a number of targets that regulate effector enzymes and ion channels as well as activates gene transcription that play a role in cell growth and differentiation. PDEs are fundamental in regulating this pathway, since they are the only enzymes capable of hydrolyzing cAMP to its inactive 5'-AMP form. PDE4A, PDE4B, PDE4C, PDE4D, PDE8B, and PDE11A are increased in GH-secreting adenomas, possibly as a compensatory mechanism. However, gsp and AIP mutations interfere with the expression of these PDEs.
